Caption: Postulated mechanistic pathways. a The control experiments (Eqs. (1) and (2)) show that the desymmetrization process is the main contributor to the observed ee of the product and the second acylation is a effective KR process that could improve the ee of (−)-3a. b The postulated mechanistic pathway to generate product (−)-3a
Paper: NHC-catalyzed atropoenantioselective synthesis of axially chiral biaryl amino alcohols via a cooperative strategy. Gongming Yang, et al. Nat Commun. 2019;10:3062. PMC6624290, F4
Pathway figure: Postulated mechanistic pathways
